Lipoate Biosynthesis and Incorporation I

Organism: Pseudomonas aeruginosa PAO1
Source: PAMDB

Proteins:
lipoate synthase lipoic acid synthetase (lis, PA3996); Octanoyltransferase (lipB, PA3997)

Metabolites:
5'-Deoxyadenosine; Hydrogen Ion; L-Methionine; S-Adenosylmethionine